Caption: Responses of the phenylpropanoid biosynthetic pathway to infestation with tea green leafhoppers. Note: red proteins represent upregulation; blue proteins represent downregulation; pink metabolites were obtained in response to tea green leafhopper. PR: protein kinase; 4CL: 4-coumarate-CoA ligase; NAD(P): NAD(P)-bd_dom domain-containing protein; PKS_ER: PKS_ER domain-containing protein; Peptidase: peptidase_M16 domain-containing protein; Rhomboid: rhomboid domain-containing protein; CCoAOMT: caffeoyl-CoA o-methyltransferase.
Paper: Chromosome-scale genome assembly of Camellia sinensis combined with multi-omics provides insights into its responses to infestation with green leafhoppers. Fen Wang, et al. Front Plant Sci. 2022;13:1004387. PMC9539759, F8
Pathway figure: Chromosome-scale genome assembly of Camellia sinensis combined with multi-omics provides insights into its responses to infestation with green leafhoppers
